MNXR176902: RXN-622.c

Reaction: NADH + dibenzothiophene 5-oxide + H(+) + O2 = dibenzothiophene 5,5-dioxide + NAD(+) + H2O
Mass and charge balanced.
Compounds:
- NADH (MNXM10; chebi:57945), C21H27N7O14P2, charge -2, SMILES NC(=O)C1=CN([C@@H]2O[C@H](COP(=O)([O-])OP(=O)([O-])OC[C@H]3O[C@@H](N4C=NC5=C4N=CN=C5N)[C@H](O)[C@@H]3O)[C@@H](O)[C@H]2O)C=CC1
- dibenzothiophene 5-oxide (MNXM11363; chebi:23683), C12H8OS, charge 0, SMILES O=S1C2=CC=CC=C2C2=CC=CC=C21
- H(+) (MNXM1; mnx:PROTON), H, charge 1, SMILES [H+]
- O2 (MNXM735438; chebi:15379), O2, charge 0, SMILES O=O
- dibenzothiophene 5,5-dioxide (MNXM11362; chebi:90356), C12H8O2S, charge 0, SMILES O=S1(=O)C2=CC=CC=C2C2=CC=CC=C21
- NAD(+) (MNXM8; chebi:57540), C21H26N7O14P2, charge -1, SMILES NC(=O)C1=CC=C[N+]([C@@H]2O[C@H](COP(=O)([O-])OP(=O)([O-])OC[C@H]3O[C@@H](N4C=NC5=C4N=CN=C5N)[C@H](O)[C@@H]3O)[C@@H](O)[C@H]2O)=C1
- H2O (WATER; mnx:WATER), H2O, charge 0, SMILES [H]O[H]
EC numbers: 1.14.13.-

The same reaction in each source database:
- ModelSEED rxn24136 (RXN-622.c): NADH + O2 + H+ + DBTO = H2O + NAD + DBTO2
